Inhibition of PFKFB3 induces cell death and synergistically enhances chemosensitivity in endometrial cancer
Inhibition of PFKFB3 induces cell death and synergistically enhances chemosensitivity in endometrial cancer. Yinan Xiao, et al. Oncogene. 2021;40(8):1409-1424. PMC7906909, F8

PFKFB3 inhibition led to the inactivation of the Akt/mTOR signaling pathway, induced apoptosis and autophagy, disrupted DNA Repair which consequently enhanced cell death and chemosensitivity.

Text mining of the figure suggests these Homo sapiens genes: PFKFB3, F2, RAD51, MTOR, BAX
